Organism: Mus musculus

Receptors in cell-cell communication lists:
1. Dip2a (Disco-interacting protein 2 homolog A): listed by ConnectomeDB2025, LIANA mouse consensus, Yuzwa 2016; inferred from the human pair; PMID 20054002
2. Cd14 (Monocyte differentiation antigen CD14): listed by ConnectomeDB2025, Yuzwa 2016; inferred from the human pair; PMID 22265692
3. Fzd4 (Frizzled-4): listed by ConnectomeDB2025; inferred from the human pair; PMID 35525270

Ligand: Fstl1
Protein name: Follistatin-related protein 1